Reactions and enzymes of one metabolic pathway
- isopentenyl-diphosphate DELTA-isomerase (EC 5.3.3.2) [Homo sapiens IDI1, IDI2; Mus musculus Idi1, Idi2; Saccharomyces cerevisiae S288C IDI1; Escherichia coli K-12 idi; Arabidopsis thaliana IPP1, IPP2; Bacillus subtilis subsp. subtilis str. 168 fni]: Isopentenyl diphosphate = dimethylallyl diphosphate
   note: natural substrates
   ids: KEGG R01123; MetaCyc IPPISOM-RXN; SABIO-RK 1382; BRENDA BR247
- dimethylallyltranstransferase (EC 2.5.1.1) [Homo sapiens FDPS, GGPS1; Mus musculus Fdps, Ggps1; Saccharomyces cerevisiae S288C ERG20, BTS1; Arabidopsis thaliana FPS1, FPS2, GGPPS1, GGPPS2, GGPP3, GGPP4, GGPP6, At2g18620, At3g14510, GGPPS9, At3g20160, At3g29430]; (2E,6E)-farnesyl diphosphate synthase (EC 2.5.1.10) [Homo sapiens FDPS, GGPS1; Mus musculus Fdps, Ggps1; Saccharomyces cerevisiae S288C ERG20, BTS1; Escherichia coli K-12 ispA; Arabidopsis thaliana FPS1, FPS2, GGPPS1, GGPPS2, GGPP3, GGPP4, GGPP6, At2g18620, At3g14510, GGPPS9, At3g20160, At3g29430; Bacillus subtilis subsp. subtilis str. 168 ispA]; geranylgeranyl diphosphate synthase (EC 2.5.1.29) [Homo sapiens GGPS1; Mus musculus Ggps1; Saccharomyces cerevisiae S288C BTS1; Arabidopsis thaliana GGPPS1, GGPPS2, GGPP3, GGPP4, GGPP6, At2g18620, At3g14510, GGPPS9, At3g20160, At3g29430, At3g32040, SPS1]: geranyl diphosphate + isopentenyl diphosphate = diphosphate + (2E,6E)-farnesyl diphosphate
   note: natural substrates
   ids: KEGG R02003; MetaCyc FPPSYN-RXN; SABIO-RK 2041; BRENDA BR47562
- dimethylallyltranstransferase (EC 2.5.1.1) [Homo sapiens FDPS, GGPS1; Mus musculus Fdps, Ggps1; Saccharomyces cerevisiae S288C ERG20, BTS1; Arabidopsis thaliana FPS1, FPS2, GGPPS1, GGPPS2, GGPP3, GGPP4, GGPP6, At2g18620, At3g14510, GGPPS9, At3g20160, At3g29430]; (2E,6E)-farnesyl diphosphate synthase (EC 2.5.1.10) [Homo sapiens FDPS, GGPS1; Mus musculus Fdps, Ggps1; Saccharomyces cerevisiae S288C ERG20, BTS1; Escherichia coli K-12 ispA; Arabidopsis thaliana FPS1, FPS2, GGPPS1, GGPPS2, GGPP3, GGPP4, GGPP6, At2g18620, At3g14510, GGPPS9, At3g20160, At3g29430; Bacillus subtilis subsp. subtilis str. 168 ispA]; geranylgeranyl diphosphate synthase (EC 2.5.1.29) [Homo sapiens GGPS1; Mus musculus Ggps1; Saccharomyces cerevisiae S288C BTS1; Arabidopsis thaliana GGPPS1, GGPPS2, GGPP3, GGPP4, GGPP6, At2g18620, At3g14510, GGPPS9, At3g20160, At3g29430, At3g32040, SPS1]; chrysanthemyl diphosphate synthase (EC 2.5.1.67); lavandulyl diphosphate synthase (EC 2.5.1.69): dimethylallyl diphosphate + isopentenyl diphosphate = diphosphate + geranyl diphosphate
   note: natural substrates
   ids: KEGG R01658; MetaCyc GPPSYN-RXN; SABIO-RK 1793; BRENDA BR47563
- farnesyl diphosphatase (EC 3.1.7.6) [Saccharomyces cerevisiae S288C PHO8; Bacillus subtilis subsp. subtilis str. 168 yisP]: (2E,6E)-farnesyl diphosphate + H2O = (2E,6E)-farnesol + diphosphate
   note: natural substrates
   ids: KEGG R08697; MetaCyc RXN-8617; BRENDA BR49326
Gene names in square brackets are Swiss-Prot proteins with that EC number.

Pathway: all-trans-farnesol biosynthesis (MetaCyc pathway; reactions matched in BKMS-react)